Compound: Ticlopidine
KEGG compound C07140

Properties:
Formula: C14H14ClNS
Exact mass: 263.0535
Mol weight: 263.79

Comment:
Same as: D08594

Cross-references:
CAS: 55142-85-3
PubChem: 9349
PDB-CCD: TIC[PDBj]
NIKKAJI: J11.390E
